Organism: Homo sapiens
Source: UniProt keyword, keyword

Members (3):
- CCDC92, IL27, ZMPSTE24

Category: Antiviral protein